N,1-dihexadecanoyl-2-(9Z,12Z-octadecadienoyl)-sn-glycero-3-phosphoethanolamine + H2O = 1-hexadecanoyl-2-(9Z,12Z-octadecadienoyl)-sn-glycero-3-phosphate + N-hexadecanoylethanolamine + H(+)
Rhea reaction RHEA:45596

Left side:
- N,1-dihexadecanoyl-2-(9Z,12Z-octadecadienoyl)-sn-glycero-3-phosphoethanolamine [N,1-dipalmitoyl-2-linoleoyl-sn-glycero-3-phosphoethanolamine(1−)]: CHEBI:85334; formula C55H103NO9P, charge -1; SMILES CCCCC/C=C\C/C=C\CCCCCCCC(=O)O[C@H](COC(=O)CCCCCCCCCCCCCCC)COP(=O)([O-])OCCNC(=O)CCCCCCCCCCCCCCC
- H2O [water]: CHEBI:15377; formula H2O, charge 0; SMILES O
Right side:
- 1-hexadecanoyl-2-(9Z,12Z-octadecadienoyl)-sn-glycero-3-phosphate [1-hexadecanoyl-2-(9Z,12Z-octadecadienoyl)-sn-glycero-3-phosphate(2−)]: CHEBI:72860; formula C37H67O8P, charge -2; SMILES CCCCC/C=C\C/C=C\CCCCCCCC(=O)O[C@H](COC(=O)CCCCCCCCCCCCCCC)COP(=O)([O-])[O-]
- N-hexadecanoylethanolamine [palmitoyl ethanolamide]: CHEBI:71464; formula C18H37NO2, charge 0; SMILES CCCCCCCCCCCCCCCC(=O)NCCO
- H(+) [hydron]: CHEBI:15378; formula H, charge 1; SMILES [H+]
Reaction SMILES (left to right): CCCCC/C=C\C/C=C\CCCCCCCC(=O)O[C@H](COC(=O)CCCCCCCCCCCCCCC)COP(=O)([O-])OCCNC(=O)CCCCCCCCCCCCCCC.[H]O[H]>>CCCCC/C=C\C/C=C\CCCCCCCC(=O)O[C@H](COC(=O)CCCCCCCCCCCCCCC)COP(=O)([O-])[O-].CCCCCCCCCCCCCCCC(=O)NCCO.[H+]
Status: approved, chemically balanced.
Gene Ontology function: GO:0070290 N-acylphosphatidylethanolamine-specific phospholipase D activity
Specific form of: N-hexadecanoyl-1,2-diacyl-sn-glycero-3-phosphoethanolamine + H2O = N-hexadecanoylethanolamine + a 1,2-diacyl-sn-glycero-3-phosphate + H(+) (RHEA:56544)

Enzymes curated in Swiss-Prot (5 proteins, 5 organisms):
- Mus musculus (Mouse): Napepld, N-acyl-phosphatidylethanolamine-hydrolyzing phospholipase D (Q8BH82; physiological direction left-to-right; experimental; PMID:14634025)
- Bos taurus (Bovine): NAPEPLD, N-acyl-phosphatidylethanolamine-hydrolyzing phospholipase D (Q58CN9; physiological direction left-to-right; by similarity)
- Homo sapiens (Human): NAPEPLD, N-acyl-phosphatidylethanolamine-hydrolyzing phospholipase D (Q6IQ20; physiological direction left-to-right; by similarity)
- Pongo abelii (Sumatran orangutan) (Pongo pygmaeus abelii): NAPEPLD, N-acyl-phosphatidylethanolamine-hydrolyzing phospholipase D (Q5RCU3; physiological direction left-to-right; by similarity)
- Rattus norvegicus (Rat): Napepld, N-acyl-phosphatidylethanolamine-hydrolyzing phospholipase D (Q769K2; physiological direction left-to-right; by similarity)

Literature: PMID:14634025
